Reaction: 2-aminophenol (MNXM1100) = N-phenylhydroxylamine (MNXM3319)
Mass and charge balanced.
Compounds:
- 2-aminophenol (MNXM1100; chebi:18112), C6H7NO, charge 0, SMILES NC1=C(O)C=CC=C1
- N-phenylhydroxylamine (MNXM3319; chebi:28902), C6H7NO, charge 0, SMILES ONC1=CC=CC=C1

The same reaction in each source database:
- KEGG: 2-Aminophenol <=> Hydroxylaminobenzene
- MetaCyc: N-phenylhydroxylamine => 2-aminophenol
- Rhea: N-phenylhydroxylamine = 2-aminophenol
- ModelSEED: o-Aminophenol = N-Hydroxyarylamine
- ModelSEED: N-Hydroxyarylamine = o-Aminophenol

Names: (hydroxyamino)benzene hydroxymutase; (hydroxyamino)benzene mutase; HAB mutase; R05383; hydroxylaminobenzene hydroxymutase; hydroxylaminobenzene mutase; rxn875_m; rxn875_p
EC numbers: 5.4.4.1 ((hydroxyamino)benzene mutase)
Source identifiers: KEGG R05383, MetaCyc 5.4.4.1-RXN, Rhea 19245, ModelSEED rxn03684, ModelSEED rxn33004, ModelSEED rxn33005
MetaNetX MNXR109532
